Organism: Homo sapiens

Steps, following the curated links (steps without a link are placed after those that make their inputs):

(1) WWTR1 (TAZ), TBX5, and PCAF form a complex
Inputs: TBX5 + KAT2B + WWTR1
Outputs: TBX5:WWTR1:PCAF
Compartment: nucleoplasm
In the nucleus the WWTR1 (TAZ) transcriptional coactivator can bind the TBX5 transcription factor and PCAF (KAT2B) histone acetyltransferase to form a complex. The stoichiometry of this complex is unknown (Murakami et al. 2005).
Where:
  TBX5:WWTR1:PCAF = complex of TBX5, KAT2B, WWTR1
References, PMID: 16332960
Follows, from another pathway: Translocation of WWTR1 (TAZ) to the nucleus
Next: step 2

(2) Expression of NPPA (ANF)
Inputs: ANF (NPPA) (DNA)
Outputs: NPPA(1-151)
Compartment: extracellular region
Activators (+): NKX2-5:GATA4:HIPK1,2 [nucleoplasm] | TBX5:WWTR1:PCAF [nucleoplasm]
Transcription of the NPPA (ANF) gene is stimulated by the action of a transcription factor complex that includes WWTR1 (TAZ), TBX5, and the PCAF (KAT2B) histone acetyltransferase (Murakami et al. 2005). Homeobox protein NKX-2.5 (NKX2-5), in cooperation with transcription factor GATA-4 (GATA4) and interacting partners homeodomain-interacting protein kinase 1 and 2 (HIPK1 and 2), acts as a transcriptional activator factor of NPPA in mice (Lee et al. 1998). Defects in NKX2-5 can cause diverse cardiac developmental disorders (Schott et al. 1998, Benson et al. 1999).
Where:
  NKX2-5:GATA4:HIPK1,2 = complex of NKX2-5, GATA4, HIPK1,2
  HIPK1,2 = any of HIPK1, HIPK2
References, PMID: 9651244, 9584153, 16332960, 10587520

(3) WWTR1 (TAZ) binds TEAD
Inputs: TEADs + WWTR1
Outputs: TEAD:WWTR1(TAZ)
Compartment: nucleoplasm
In the nucleus the WWTR1 (TAZ) transcriptional coactivator can bind any one of the four TEAD transcription factors to form a complex. The stoichiometry of this complex is unknown (Chan et al. 2009; Zhang et al. 2009).
Where:
  TEADs = any of TEAD1, TEAD2, TEAD3, TEAD4
  TEAD:WWTR1(TAZ) = complex of TEADs, WWTR1
References, PMID: 19324876, 19324877
Follows, from another pathway: Translocation of WWTR1 (TAZ) to the nucleus
Next: step 5
Leads on, in another pathway, to: YAP1/TAZ binding to CD274 gene

(4) YAP1 binds TEAD1
Inputs: YAP1 + TEAD1
Outputs: TEAD1:YAP1
Compartment: nucleoplasm
In the nucleus the YAP1 transcriptional coactivator can bind any one of the four TEAD transcription factors to form a complex. The stoichiometry of this complex is unknown (Chan et al. 2009).
Where:
  TEAD1:YAP1 = complex of YAP1, TEAD1
References, PMID: 19324876
Follows, from another pathway: Translocation of YAP1 to the nucleus
Next: step 5

(5) Expression of CTGF
Inputs: CTGF gene (CCN2) [nucleoplasm]
Outputs: CTGF (CCN2) [extracellular region]
Activators (+): TEAD:WWTR1(TAZ) [nucleoplasm] | TEADs:YAP1 [nucleoplasm]
The CTGF gene is transcribed to yield mRNA and the mRNA is translated to yield protein. Transcription of the CTGF gene is increased by both YAP1:TEAD and WWTR1(TAZ):TEAD transcriptional coactivator:transcription factor complexes, so that CTGF is one of the many genes whose expression is downregulated by the action of the hippo cascade (Zhang et al. 2009; Zhao et al. 2008).
Where:
  TEADs:YAP1 = any of TEAD1:YAP1, TEAD2:YAP1, TEAD3:YAP1, TEAD4:YAP1
  TEAD2:YAP1 = complex of YAP1, TEAD2
  TEAD3:YAP1 = complex of YAP1, TEAD3
  TEAD4:YAP1 = complex of YAP1, TEAD4
References, PMID: 18579750, 20110263, 19324876, 19324877
Follows, from another pathway: Fatty acid ligands activate PPARA; TEADs:YAP1 binds CTGF gene

(6) YAP1 binds TEAD4
Inputs: YAP1 + TEAD4
Outputs: TEAD4:YAP1
Compartment: nucleoplasm
The YAP1 transcriptional coactivator can bind any one of the four TEAD family transcription factors to form a complex. The stoichiometry of this complex is unknown (Chan et al. 2009).
References, PMID: 19324876
Follows, from another pathway: Translocation of YAP1 to the nucleus
Leads on, in another pathway, to: TEAD2,TEAD4:YAP1, TBXT, FOXH1, and SMAD2,3 bind the FOXA2 gene

(7) YAP1 binds TEAD2
Inputs: YAP1 + TEAD2
Outputs: TEAD2:YAP1
Compartment: nucleoplasm
The YAP1 transcriptional coactivator can bind any one of the four TEAD transcription factors to form a complex. The stoichiometry of this complex is unknown (Chan et al. 2009).
References, PMID: 19324876
Follows, from another pathway: Translocation of YAP1 to the nucleus
Leads on, in another pathway, to: TEAD2,TEAD4:YAP1, TBXT, FOXH1, and SMAD2,3 bind the FOXA2 gene

(8) YAP1 binds TEAD3
Inputs: YAP1 + TEAD3
Outputs: TEAD3:YAP1
Compartment: nucleoplasm
YAP1 is a transcriptional coactivator that can bind any one of the four TEAD transcription factors to form a complex. The stoichiometry of this complex is unknown (Chan et al. 2009).
References, PMID: 19324876
Follows, from another pathway: Translocation of YAP1 to the nucleus

(9) WWTR1 (TAZ) binds RUNX2
Inputs: RUNX2 + WWTR1
Outputs: RUNX2:WWTR1(TAZ)
Compartment: nucleoplasm
In the nucleus the WWTR1 (TAZ) transcriptional coactivator can bind the RUNX2 transcription factor to form a complex. This interaction has not been experimentally characterized in human cells but is inferred from properties of the homologous mouse proteins. The stoichiometry of this complex is unknown (Cui et al. 2003).
Formation of the RUNX2:WWTR1 complex is implicated in promotion of luminal breast cancer progression through regulation of E-cadherin (CDH1) and cross-talk with ERBB2 (HER2) signaling (Brusgard et al. 2015).
Where:
  RUNX2 = any of RUNX2-P1, RUNX2-P2
  RUNX2:WWTR1(TAZ) = complex of RUNX2, WWTR1
References, PMID: 16099986, 12529404, 26320173
Follows, from another pathway: RUNX2 translocates to the nucleus
Leads on, in another pathway, to: The complex of RUNX2 and WWTR1 (TAZ) binds the BGLAP gene promoter

Participating genes (15): CCN2, GATA4, HIPK1, HIPK2, KAT2B, NKX2-5, NPPA, RUNX2, TBX5, TEAD1, TEAD2, TEAD3, TEAD4, WWTR1, YAP1

Name of the pathway: YAP1- and WWTR1 (TAZ)-stimulated gene expression
Reactome R-HSA-2032785; GO: transcription initiation at RNA polymerase II promoter (GO:0006367)

Parent pathway: Generic Transcription Pathway

YAP1 and WWTR1 (TAZ) are transcriptional co-activators, both homologues of the Drosophila Yorkie protein. They both interact with members of the TEAD family of transcription factors, and WWTR1 interacts as well with TBX5 and RUNX2, to promote gene expression. Their transcriptional targets include genes critical to regulation of cell proliferation and apoptosis. Their subcellular location is regulated by the Hippo signaling cascade: phosphorylation mediated by this cascade leads to the cytosolic sequestration of both proteins (Murakami et al. 2005; Oh and Irvine 2010).
References, PMID: 16332960, 20452772